Organism: Schistosoma mansoni (Blood fluke)

Sub-pathway: uracil from uridine (phosphorylase route)
Step 1 of 1: Uridine phosphorylase A, gene UPPA, UniProt G4VGI0, EC 2.4.2.3
  uridine + phosphate = alpha-D-ribose 1-phosphate + uracil [RHEA:24388] PMID:26898674
  Function: Catalyzes the reversible phosphorylytic cleavage of uridine and deoxyuridine to uracil and ribose- or deoxyribose-1-phosphate (PubMed:26898674). The produced molecules are then utilized as carbon and energy sources or in the rescue of pyrimidine bases for nucleotide synthesis (Probable).
  Evidence for the pathway: experimental (PMID:26898674)

Pathway: UMP biosynthesis via salvage pathway (pyrimidine metabolism) in Schistosoma mansoni (Blood fluke).
